Compound: 2-Aminobut-2-enoate
KEGG compound C17234
Also called: (2Z)-2-Aminobut-2-enoic acid; 2-Ammoniobut-2-enoate

Properties
Formula: C4H7NO2
Exact mass: 101.0477
Mol weight: 101.10

Reactions
L-Cystathionine <=> L-Cysteine + 2-Aminobut-2-enoate (R08632, EC 4.4.1.1)
L-Homocysteine <=> Hydrogen sulfide + 2-Aminobut-2-enoate (R08633, EC 4.4.1.2)
L-Methionine <=> Methanethiol + 2-Aminobut-2-enoate (R08635, EC 4.4.1.11)
2-Aminobut-2-enoate + H2O <=> 2-Oxobutanoate + Ammonia (R08637)
2-Aminobut-2-enoate <=> 2-Iminobutanoate (R11101, EC 4.3.1.19)

Classification
Lipids > FA  Fatty acyls > FA01 Fatty Acids and Conjugates > FA0110 Amino fatty acids

Comment
2-Ammoniobut-2-enoate (zwitterion form)

Cross-references
CAS: 71018-10-5
PubChem: 96023642
ChEBI: 18820
PDB-CCD: DBU[PDBj]
J-GLOBAL: J1.018.629C
